Clinal candidates in the insulin/TOR signaling pathway
A clinal polymorphism in the insulin signaling transcription factor foxo contributes to life‐history adaptation in Drosophila  . Esra Durmaz, et al. Evolution. 2019 Sep;73(9):1774-1792. PMC6771989, Figure 1

Clinal candidates in the insulin/TOR signaling pathway. Overview of the insulin/insulin‐like growth factor signaling (IIS)/target of rapamycin (TOR) pathway in Drosophila melanogaster (Oldham and Hafen ; Giannakou and Partridge ; Teleman ). Genes that harbor strongly clinally varying SNPs across latitude, identified by Fabian et al. (), are highlighted in red; arrows indicate activation and bar‐ended lines represent inhibitory effects. In response to nutrients, IIS is activated by binding of ligands, called Drosophila insulin‐like peptides (dilps 1–8), to the insulin‐like receptor (InR) at the cell membrane. Inside the cell, signaling is transduced by an insulin receptor substrate (IRS) protein called chico. This activates phosphoinositide‐3‐kinase (PI3K) that converts phosphatidylinositol (3,4)‐bisphosphate (PIP2) into phosphatidylinositol (3,4,5)‐trisphosphate (PIP3). In turn, PIP3 stimulates pyruvate dehydrogenase kinase (PDK) and activates protein kinase B (AKT/PKB). The action of PI3K is antagonized by phosphatase and tensin homologue (PTEN) that converts PIP3 back to PIP2. AKT/PKB suppresses the forkhead (FKH) box O transcription factor FOXO by phosphorylating it; upon reduced IIS, FOXO becomes dephosphorylated and moves into the nucleus where it regulates the expression of hundreds of target genes. Target genes of FOXO include InR, controlled via a transcriptional feedback loop, and initiation factor 4E‐binding protein (4E‐BP); another target gene of IIS is target of brain insulin (Tobi), which encodes a glucosidase, but the details of its regulation remain poorly understood. FOXO is antagonized by 14‐3‐3ε AKT/PKB antagonizes the activity of the tuberous sclerosis complex 1/2 (TSC1/TSC2); TSC1/2 in turn inactivates RAS homologue enriched in brain (RHEB). The inactivation of RHEB disinhibits, that is, activates, target of rapamycin (TOR). TOR then activates the effector gene S6 kinase (S6K) and inhibits the negative regulator 4E‐BP. The phenotypic effects of naturally occurring alleles of the genes in the IIS/TOR pathway remain poorly understood, but clinal polymorphisms in InR (Paaby et al. ; Paaby et al. ) and foxo (this study) have pleiotropic effects on life history in Drosophila.

Automatic matches of the figure's words to Drosophila melanogaster gene names (unchecked): InR, Pdk, chico, Pten, Rheb, foxo, tor, mTor, tobi, S6k
